Reaction: Na(+) (MNXM27) [side 1] + L-arginine (MNXM739527) [side 2] + L-tyrosine (MNXM76) [side 1] = Na(+) (MNXM27) [side 2] + L-arginine (MNXM739527) [side 1] + L-tyrosine (MNXM76) [side 2]
Mass and charge balanced. Transport between compartments.
Compounds:
- Na(+) (MNXM27; chebi:29101), Na, charge 1, SMILES [Na+]
- L-arginine (MNXM739527; chebi:32682), C6H15N4O2, charge 1, SMILES NC(=[NH2+])NCCC[C@H]([NH3+])C(=O)[O-]
- L-tyrosine (MNXM76; chebi:58315), C9H11NO3, charge 0, SMILES [NH3+][C@@H](CC1=CC=C(O)C=C1)C(=O)[O-]

The same reaction in each source database:
- BiGG: Sodium [cytosol] + L-Tyrosine [cytosol] + L-Arginine [extracellular] = L-Arginine [cytosol] + Sodium [extracellular] + L-Tyrosine [extracellular]
- VMH: Sodium [extracellular] + L-arginine [cytosol] + L-tyrosine [extracellular] => Sodium [cytosol] + L-arginine [extracellular] + L-tyrosine [cytosol]

Names: Y+LAT2 Utilized transport

Source identifiers: BiGG r1948, VMH r1948
MetaNetX MNXR105859
